Gene cluster studied by experiment.
Organism: Pseudoalteromonas atlantica T6c
Genome: NC_008228.1, 2345055-2410403
Loci: PATL_RS09875-PATL_RS10110 (Patl_1937-Patl_1982)
Evidence: RNA-seq, growth assay
PMID: 37265394

Genes in order:

PATL_RS09875, 1-378 (+): VOC family protein
PATL_RS09880, 1189-4104 (+): transporter, TC 1.B.14.12.1
PATL_RS09885, 4299-5795 (+): tryptophan halogenase family protein
PATL_RS09890, 6284-9316 (+): transporter, TC 1.B.14.12.1
PATL_RS09895, 9412-13764 (+): CAZyme, GH13_13
PATL_RS09905, 14683-15216 (+): hypothetical protein
PATL_RS09910, 15324-16532 (-): IS4-like element ISPat1 family transposase
PATL_RS09915, 16672-17091 (+): hypothetical protein
PATL_RS09920, 17207-18415 (-): IS4-like element ISPat1 family transposase
PATL_RS09930, 18898-19350 (+): hypothetical protein
PATL_RS09935, 19482-20465 (-): hypothetical protein
PATL_RS09945, 21295-21813 (+): hypothetical protein
PATL_RS09950, 21836-22792 (-): IS110-like element IS492 family transposase
PATL_RS09955, 23132-23476 (+): hypothetical protein
PATL_RS09960, 23574-24089 (+): hypothetical protein
PATL_RS09965, 24190-24693 (+): hypothetical protein
PATL_RS09970, 25530-26087 (+): signal transduction protein, CHASE3
PATL_RS09975, 26192-26530 (-): YggL family protein
PATL_RS22450, 26887-27045 (+): DUF2986 domain-containing protein
PATL_RS09980, 27148-27543 (+): DUF3465 domain-containing protein
PATL_RS09985, 27688-28959 (-): flavin monoamine oxidase family protein
PATL_RS09990, 29163-29783 (+): transporter, TC 8.A.58.2.12
PATL_RS09995, 30032-30814 (-): zinc ribbon-containing protein
PATL_RS10000, 30977-31747 (-): transcription factor, DBD-SUPERFAMILY + 0040266
PATL_RS10005, 31950-32732 (+): phytanoyl-CoA dioxygenase family protein
PATL_RS10010, 32733-33860 (+): type I secretion protein TolC
PATL_RS10015, 34121-34858 (-): SapC family protein
PATL_RS10020, 34911-36506 (-): tryptophan halogenase family protein
PATL_RS10025, 36654-38789 (-): hypothetical protein
PATL_RS10030, 38863-42525 (-): TonB-dependent receptor
PATL_RS10035, 43463-43732 (-): transcription factor, HTH_11,HTH_3,DBD-SUPERFAMILY + 0043707
PATL_RS10040, 43847-44932 (-): CAZyme, GH117 + GH117
PATL_RS10045, 44971-45927 (-): signal transduction protein, PfkB
PATL_RS10050, 45929-47518 (-): transporter, TC 2.A.1.1.55
PATL_RS10055, 47990-50371 (+): CAZyme, GH50
PATL_RS23040, 50736-51269 (+): prepilin-type N-terminal cleavage/methylation domain-containing protein
PATL_RS10065, 51496-52686 (+): signal transduction protein, Pkinase
PATL_RS22815, 52713-52883 (-): hypothetical protein
PATL_RS10070, 53112-55373 (+): CAZyme, AA2
PATL_RS10075, 55498-56283 (-): 3-hydroxybutyrate dehydrogenase
PATL_RS10080, 56280-57389 (-): PHB depolymerase family esterase
PATL_RS10085, 57416-58618 (-): E22 family MetX-like putative esterase
PATL_RS10090, 58650-59945 (-): transporter, TC 2.A.8.1.13
PATL_RS10095, 60139-62463 (+): transporter, TC 1.B.14.8.2
PATL_RS10105, 62773-63414 (+): transcription factor, GerE
PATL_RS10110, 63490-65349 (-): cation:proton antiporter

The entry described above is agar degradation locus of Pseudoalteromonas atlantica T6c (PUL0707).